Pathway: IMP biosynthesis via de novo pathway
Organism: Rhodospirillum rubrum (strain ATCC 11170 / ATH 1.1.1 / DSM 467 / LMG 4362 / NCIMB 8255 / S1)

Class: Purine metabolism

Sub-pathway: 5-amino-1-(5-phospho-D-ribosyl)imidazole from N(2)-formyl-N(1)-(5-phospho-D-ribosyl)glycinamide
Step 1 of 2: Phosphoribosylformylglycinamidine synthase subunit PurL, gene purL (Rru_A0708), UniProt Q2RWI3, EC 6.3.5.3
  N(2)-formyl-N(1)-(5-phospho-beta-D-ribosyl)glycinamide + L-glutamine + ATP + H2O = 2-formamido-N(1)-(5-O-phospho-beta-D-ribosyl)acetamidine + L-glutamate + ADP + phosphate + H(+) [RHEA:17129]
  Location: Cytoplasm
  Evidence for the pathway: by sequence model
Step 1 of 2: Phosphoribosylformylglycinamidine synthase subunit PurQ, gene purQ (Rru_A0709), UniProt Q2RWI2, EC 6.3.5.3, 3.5.1.2
  N(2)-formyl-N(1)-(5-phospho-beta-D-ribosyl)glycinamide + L-glutamine + ATP + H2O = 2-formamido-N(1)-(5-O-phospho-beta-D-ribosyl)acetamidine + L-glutamate + ADP + phosphate + H(+) [RHEA:17129]
  L-glutamine + H2O = L-glutamate + NH4(+) [RHEA:15889]
  Location: Cytoplasm
  Evidence for the pathway: by sequence model
Step 2 of 2: Phosphoribosylformylglycinamidine cyclo-ligase, gene purM (Rru_A2167), UniProt Q2RSC8, EC 6.3.3.1
  2-formamido-N(1)-(5-O-phospho-beta-D-ribosyl)acetamidine + ATP = 5-amino-1-(5-phospho-beta-D-ribosyl)imidazole + ADP + phosphate + H(+) [RHEA:23032]
  Location: Cytoplasm
  Evidence for the pathway: by sequence model

Sub-pathway: 5-formamido-1-(5-phospho-D-ribosyl)imidazole-4-carboxamide from 5-amino-1-(5-phospho-D-ribosyl)imidazole-4-carboxamide (10-formyl THF route)
Step 1 of 1: Bifunctional purine biosynthesis protein PurH, gene purH (Rru_A3655), UniProt Q2RN46, EC 2.1.2.3, 3.5.4.10
  (6R)-10-formyltetrahydrofolate + 5-amino-1-(5-phospho-beta-D-ribosyl)imidazole-4-carboxamide = 5-formamido-1-(5-phospho-D-ribosyl)imidazole-4-carboxamide + (6S)-5,6,7,8-tetrahydrofolate [RHEA:22192]
  IMP + H2O = 5-formamido-1-(5-phospho-D-ribosyl)imidazole-4-carboxamide [RHEA:18445]
  Evidence for the pathway: by sequence model

Sub-pathway: IMP from 5-formamido-1-(5-phospho-D-ribosyl)imidazole-4-carboxamide
Step 1 of 1: Bifunctional purine biosynthesis protein PurH, gene purH (Rru_A3655), UniProt Q2RN46, EC 2.1.2.3, 3.5.4.10
  (6R)-10-formyltetrahydrofolate + 5-amino-1-(5-phospho-beta-D-ribosyl)imidazole-4-carboxamide = 5-formamido-1-(5-phospho-D-ribosyl)imidazole-4-carboxamide + (6S)-5,6,7,8-tetrahydrofolate [RHEA:22192]
  IMP + H2O = 5-formamido-1-(5-phospho-D-ribosyl)imidazole-4-carboxamide [RHEA:18445]
  Evidence for the pathway: by sequence model
